# S-adenosyl-L-homocysteine:N-acetylserotonin O-methyltransferase
KEGG reaction R03130

[Equation]
S-Adenosyl-L-methionine + N-Acetylserotonin <=> S-Adenosyl-L-homocysteine + Melatonin

[Compounds]
S-Adenosyl-L-methionine (C00019, C15H22N6O5S)
S-Adenosyl-L-homocysteine (C00021, C14H20N6O5S)
N-Acetylserotonin (C00978, C12H14N2O2)
Melatonin (C01598, C13H16N2O2)

[Substrate-product pairs]
S-Adenosyl-L-methionine / S-Adenosyl-L-homocysteine (RC00003)
N-Acetylserotonin / Melatonin (RC00392)

[Pathways]
Tryptophan metabolism (map00380)
Metabolic pathways (map01100)
Biosynthesis of secondary metabolites (map01110)

[Modules]
Melatonin biosynthesis, animals, tryptophan => serotonin => melatonin (M00037)
Melatonin biosynthesis, plants, tryptophan => serotonin => melatonin (M00936)

[Enzymes]
acetylserotonin O-methyltransferase (EC 2.1.1.4)

[Orthologs]
acetylserotonin O-methyltransferase (ASMT, K00543): human ASMT
caffeic acid 3-O-methyltransferase / acetylserotonin O-methyltransferase / flavone 3'-O-methyltransferase (COMT, K13066): Arabidopsis OMT1
acetylserotonin O-methyltransferase, plant (ASMT, K22588): Arabidopsis AT4G35150, AT4G35160

[Cross-references]
RHEA: 15576
